2,6-dichloroindophenol (cpd00088) in ModelSEED biochemistry

formula C12H7Cl2NO2, charge 0, mass 267.0; SMILES O=C1C(Cl)=CC(=Nc2ccc(O)cc2)C=C1Cl; InChIKey CCBICDLNWJRFPO-UHFFFAOYSA-N

Synonyms: 2,5-cyclohexadien-1-ol; 2,5-cyclohexadien-1-one; 2,6-Dichlorophenolindophenol; 2,6-dichloro-4-((4-hydroxyphenyl)imino)-2,5-cyclohexadien-1-one-2,6-dichloroindophenol; 2,6-dichloro-4-[(4-hydroxyphenyl)imino]; 2,6-dichloro-4-[(4-hydroxyphenyl)imino]cyclohexa-2,5-dien-1-one; 2,6-dichlorophenolindophenol; DCIP

KEGG C00102; MetaCyc DCPIP

Consumed in:
- 2,6-dichloroindophenol + (-)-trans-Carveol => Carvol + Reduced 2,6-Dichlorophenolindophenol (rxn25543)
- 2,6-dichloroindophenol + (4S,6S)-cis-Carveol => Reduced 2,6-Dichlorophenolindophenol + (+)-(S)-Carvone (rxn25544)
- 2,6-dichloroindophenol + (4R,6R)-cis-Carveol => Carvol + Reduced 2,6-Dichlorophenolindophenol (rxn25546)
- 2,6-dichloroindophenol + Limonene-1,2-diol => (1S,4R)-1-Hydroxy-2-oxolimonene + Reduced 2,6-Dichlorophenolindophenol (rxn25552)
- 2,6-dichloroindophenol + (1R,2R,4S)-Limonene-1,2-diol => Reduced 2,6-Dichlorophenolindophenol + (1R,4S)-1-Hydroxy-2-oxolimonene (rxn25553)
- 2,6-dichloroindophenol + (+)-trans-Carveol => Reduced 2,6-Dichlorophenolindophenol + (+)-(S)-Carvone (rxn25946)